Pathway figure: Targeting Mutant BRAF in Melanoma: Current Status and Future Development of Combination Therapy Strategies
Paper: Targeting Mutant BRAF in Melanoma: Current Status and Future Development of Combination Therapy Strategies. Ragini Kudchadkar, et al. Cancer J. ;18(2):124-131. PMC3314865, Figure 1
Candidate Homo sapiens genes, from OCR of the figure and alias matching: YWHAQ, RPS6KB2, MCL1, MAPK3, BRAF, RPS6KA4, MAP2K1, MAP2K2, MAPK1, BCL2L11, RPS6KA5, RPS6KB1, AKT2, AKT3, RPS6KA3, AKT1, BAD, RPS6KA6, RPS6KA1, RPS6KA2

Caption: Inhibition of BRAF prevents proteasomal degradation of FOXO3a and BIM by blocking MEK/ERK mediated phosphorylation of FOXO3a at Ser294, Ser344 and Ser425 as well as phosphorylation of BIM at Ser69. However, in some melanomas with constitutive PI3K/AKT activity, increased AKT signaling leads to phosphorylation and nuclear exclusion of FOXO3a resulting in decreased expression of BIM. Both the MAPK pathway and AKT pathways can also regulate the activity of BAD through direct phosphorylation.
